# 3'-phosphoadenylyl-sulfate:4-methylthiobutyl-desulfoglucosinolate sulfotransferase
KEGG reaction R08671

## Equation
4-Methylthiobutyl-desulfoglucosinolate + 3'-Phosphoadenylyl sulfate <=> Glucoerucin + Adenosine 3',5'-bisphosphate

## Compounds
- 3'-Phosphoadenylyl sulfate (C00053, C10H15N5O13P2S)
- Adenosine 3',5'-bisphosphate (C00054, C10H15N5O10P2)
- Glucoerucin (C08409, C12H23NO9S3)
- 4-Methylthiobutyl-desulfoglucosinolate (C17248, C12H23NO6S2)

## Substrate-product pairs
- 3'-Phosphoadenylyl sulfate / Adenosine 3',5'-bisphosphate (RC00007)
- Glucoerucin / 4-Methylthiobutyl-desulfoglucosinolate (RC00883)

## Pathways
- Glucosinolate biosynthesis (map00966)
- 2-Oxocarboxylic acid metabolism (map01210)

## Enzymes
- (EC 2.8.2.-)

## Orthologs
- aromatic desulfoglucosinolate sulfotransferase (ST5A, SOT16, K11821): Arabidopsis SOT16
- aliphatic desulfoglucosinolate sulfotransferase (ST5B_C, SOT18_17, K22321): Arabidopsis SOT17, SOT18
